Mcm7: innate immunity interactions
Curated in InnateDB. Organism: Mus musculus.

- Complex of 291 interactors (physical association; G3bp1 rna, Mug1 rna, Sepsecs rna, Kif24 rna, Rtn3 rna, Tmem210 rna, Bpifb5 rna, Bcas1 rna, Mamld1 rna, 4933411K16Rik rna, Mfge8 rna, Tead3 rna, Cope rna, P4htm rna, Dnttip1 rna, Rab11fip2 rna, Dnajc10 rna, Src rna, Fbxo28 rna, Fstl4 rna, Mrpl15 rna, Zc3h10 rna, Mob3b rna, Mt4 rna, Bdkrb1 rna, Hmox1 rna, 6030452D12Rik rna, Ubr3 rna, Ikbke rna, Ctnna1 rna, Dcaf7 rna, Kndc1 rna, Camk1g rna, Dcaf5 rna, Hira rna, Ranbp2 rna, Kpnb1 rna, Mink1 rna, BC025446 rna, 1700019G17Rik rna, Ddx17 rna, Taar9 rna, Pgf rna, Mapk8ip2 rna, Rps2 rna, Slc25a4 rna, Chid1 rna, Slc25a1 rna, Pycrl rna, Tmprss3 rna, Gm6460 rna, Draxin rna, Tnxb rna, Fus rna, Rangap1 rna, Stk17b rna, Gtpbp6 rna, Fgfr4 rna, Miox rna, 2310061C15Rik rna, Tnrc6c rna, Nlrc5 rna, Epn1 rna, Dlst rna, Neu1 rna, Asb13 rna, Rere rna, Luc7l2 rna, Srsf1 rna, Ccnc rna, Ebf4 rna, Chd4 rna, Mknk2 rna, Hadh rna, Scarf2 rna, 2310036O22Rik rna, Acsf2 rna, Cxcr4 rna, Ddi2 rna, Mtch2 rna, Zfp692 rna, Ifngr2 rna, March6 rna, Rundc3a rna, Snhg3 rna, Kpna2 rna, Sox15 rna, BC005537 rna, Hdac10 rna, Pcsk7 rna, Npm3 rna, Pfkl rna, Gabarap rna, Serpina10 rna, Ddx51 rna, Sdk2 rna, Csnk1g2 rna, Pi4ka rna, Rnf115 rna, Sumo3 rna, Gnpat rna, Masp2 rna, Tbrg4 rna, Vamp2 rna, Sdf2l1 rna, Alg9 rna, Cth rna, Parvg rna, Tssk5 rna, Sh3rf1 rna, Zranb2 rna, Sec24c rna, Recql5 rna, Psmd6 rna, Parl rna, Rsl24d1 rna, Rnf5 rna, Mdn1 rna, Rab4b rna, Rexo1 rna, Thumpd3 rna, Atp13a2 rna, Pou2af1 rna, Timm23 rna, Chd3 rna, Tmbim6 rna, Ifrd2 rna, Srsf5 rna, Gnas rna, Smg5 rna, Hnrnpab rna, Mal rna, Pex19 rna, Srpr rna, Rnf4 rna, Olfr1163 rna, Traf2 rna, Bap1 rna, Aspa rna, Shisa5 rna, Acaca rna, Ddx50 rna, Olfr684 rna, Rbx1 rna, Coq6 rna, Dtnb rna, Eif4g1 rna, Morc2a rna, Opn5 rna, Anapc2 rna, Lrrc33 rna, Rabggtb rna, Pdia6 rna, Tcf3 rna, Glt8d1 rna, Wdr61 rna, Inhbb rna, Adnp2 rna, Ilf3 rna, Ubp1 rna, Ranbp3 rna, R3hdm1 rna, Mcm7 rna, Xrn2 rna, Hiat1 rna, Mcm4 rna, Pa2g4 rna, P2rx4 rna, Dand5 rna, Slc29a1 rna, Elovl1 rna, Ccna2 rna, Rbm38 rna, Dtymk rna, Appbp2 rna, ORF61 rna, Mef2d rna, Mkrn1 rna, Tkt rna, Ddx49 rna, Dgkz rna, Amy1 rna, Nat10 rna, Ankzf1 rna, Cabin1 rna, Ptp4a2 rna, Lactb2 rna, Pml rna, Imp3 rna, Polr2d rna, Bst2 rna, Emd rna, 2010204K13Rik rna, D4Wsu53e rna, Lrrc71 rna, Rcl1 rna, Arhgap23 rna, Ahcy rna, Bhlhe40 rna, Cyb5r1 rna, Bag3 rna, Ivns1abp rna, Lphn1 rna, Ak2 rna, Spcs3 rna, Tug1 rna, Nedd8 rna, B4galt1 rna, Pitpnm2 rna, 2410001C21Rik rna, Actc1 rna, Rasal1 rna, Rnf123 rna, TDPOZ1 rna, 1300001I01Rik rna, Xrcc6bp1 rna, Rer1 rna, Cyb5b rna, Pcnp rna, Stmn1 rna, Nup62 rna, Gna11 rna, Ncapd2 rna, Dpp7 rna, Vipas39 rna, Arfgap1 rna, Cd72 rna, Mll2 rna, Klhdc2 rna, Mll3 rna, Rmnd1 rna, 2810008D09Rik rna, Wdr77 rna, Slc35c2 rna, Tlk2 rna, Pdcd6 rna, Irf3 rna, Rgl2 rna, Rrnad1 rna, Clk1 rna, BC005624 rna, Zcchc17 rna, Fermt3 rna, Dync1li1 rna, Ing4 rna, Ace rna, Mettl22 rna, Tef rna, Dnaja3 rna, Pafah1b3 rna, Pdcd11 rna, Atp2a1 rna, Sall1 rna, Ctsa rna, Atg4d rna, Rbm6 rna, Slc25a12 rna, Psmb7 rna, Dctn2 rna, Ino80 rna, Chtop rna, Fbxl3 rna, Bmi1 rna, Csnk1d rna, Arl1 rna, Clcn4-2 rna, Tuba3a rna, Oxct1 rna, Trim25 rna, Tbc1d23 rna, Pnp rna, Mbtd1 rna, Trim11 rna, Akt3 rna, Kif1c rna, Prpsap1 rna, Smap2 rna, Larp1 rna, Olfr456 rna, Supt4h1 rna, Spata2 rna, Uhrf1bp1l rna, Sae1 rna). rna immunoprecipitation, B cell, spleen, PMID 23553835
- Eed interacts with Mcm7 (physical association). coimmunoprecipitation, stem cell, embryo, PMID 24457600; affinity chromatography technology, PMID 24457600